Organism: Bos taurus
Type: enzyme
General function: Posttranslational modification, protein turnover, chaperones

## Associated metabolites
Calcium

Protein: FKBP7 protein (gene FKBP7, UniProt A6QPJ6, BMDBP02741)